Alanine,Aspartic acid and Asparagine metabolism ( Alanine,Aspartic acid and Asparagine metabolism )

Organism: Homo sapiens
Source: INOH (Pathway Commons 12) IEV_0001410; GO: obsolete alanine metabolic process (GO:0006522), aspartate metabolic process (GO:0006531)

Contains the pathways:
- 2-Oxo-glutaric acid + L-Aspartic acid = L-Glutamic acid + Oxaloacetic acid ( Alanine,Aspartic acid and Asparagine metabolism ) (followed by: ; ; ; ; ; )
- L-Alanine + 2-Oxo-glutaric acid = Pyruvic acid + L-Glutamic acid ( Alanine,Aspartic acid and Asparagine metabolism ) (followed by: )
- L-Arginino-succinic acid = L-Arginine + Fumaric acid ( Alanine,Aspartic acid and Asparagine metabolism )
- ATP + Pyruvic acid + CO2 + H2O = ADP + Oxaloacetic acid + Orthophosphate ( Alanine,Aspartic acid and Asparagine metabolism )
- 2-Oxo-glutaric acid + beta-Alanine = L-Glutamic acid + Malonate semialdehyde ( Alanine,Aspartic acid and Asparagine metabolism )
- L-Alanine + Glyoxylic acid = Pyruvic acid + Glycine ( Alanine,Aspartic acid and Asparagine metabolism )
- Adenylo-succinic acid = AMP + Fumaric acid ( Alanine,Aspartic acid and Asparagine metabolism )

Steps, following the curated links (steps without a link are placed after those that make their inputs):

1. Methylation reaction
Equation: L-Aspartic acid + Carbamoyl phosphate => Orthophosphate + N-Carbamoyl-L-aspartic acid
Location: cell
Catalysed by: CAD

2. Hydrolysis
Equation: N-Formyl-L-aspartic acid + H2O => Formic acid + L-Aspartic acid
Location: cell
Catalysed by: ASPA
Leads to: step 9, step 4, step 7, step 8, step 6

3. Hydrolysis
Equation: N-Acetyl-L-aspartic acid + H2O => L-Aspartic acid + Acetic acid
Location: cell
Catalysed by: ASPA
Leads to: step 4, step 6, step 8, step 7, step 9

4. Ligation
Equation: H2O + L-Aspartic acid + L-Glutamine + ATP => Pyrophosphate + AMP + L-Glutamic acid + L-Asparagine
Location: cell
Catalysed by: ASNS
Leads to: step 5

5. Ligation
Equation: tRNA(Asn) + ATP + L-Asparagine => L-Asparaginyl-tRNA(Asn) + Pyrophosphate + AMP
Location: cell
Catalysed by: NARS (NARS1)
Where:
  L-Asparaginyl-tRNA(Asn) = Asn-tRNA(Asn)

6. Ligation
Equation: ATP + tRNA(Asp) + L-Aspartic acid => AMP + Pyrophosphate + L-Aspartyl-tRNA(Asp)
Location: cell
Catalysed by: DARS (DARS1)
Where:
  L-Aspartyl-tRNA(Asp) = Asp-tRNA(Asp)

7. Ligation
Equation: IMP + L-Aspartic acid + GTP => Adenylo-succinic acid + GDP + Orthophosphate
Location: cell
Catalysed by: ADSSL1 (ADSS1) | ADSS (ADSS2)
Where:
  Adenylo-succinic acid = N(6)-(1,2-dicarboxyethyl)-AMP

8. Ligation
Equation: ATP + L-Aspartic acid + L-Citrulline => AMP + Pyrophosphate + L-Arginino-succinic acid
Location: cell
Catalysed by: ASS (ASS1)
Where:
  L-Arginino-succinic acid = (N(omega)-L-arginino)succinic acid

9. Lyase process
Equation: L-Aspartic acid => CO2 + beta-Alanine
Location: cell
Catalysed by: GAD2 | GAD1

10. Ligation
Equation: ATP + L-Alanine + tRNA(Ala) => L-Alanyl-tRNA(Ala) + Pyrophosphate + AMP
Location: cell
Catalysed by: AARS (AARS1)
Where:
  L-Alanyl-tRNA(Ala) = Ala-tRNA(Ala)

11. Oxidation/reduction
Equation: O2 + H2O + D-Aspartic acid => Oxaloacetic acid + NH3 + H2O2
Location: cell
Catalysed by: DDO

Genes (sub-pathways included) (22): AARS1, ABAT, ADSL, ADSS1, ADSS2, AGXT, AGXT2, ASL, ASNS, ASPA, ASS1, CAD, DARS1, DDO, GAD1, GAD2, GOT1, GOT2, GPT, GPT2, NARS1, PC